Increase, Mitochondrial dysfunction leads to impaired, Hive thermoregulation
Key event relationship 1152, AOP-Wiki
Upstream event: Increase, Mitochondrial dysfunction
Downstream event: impaired, Hive thermoregulation

Part of:
- Nicotinic acetylcholine receptor activation contributes to impaired hive thermoregulation and leads to colony loss/failure (AOP 79)